Organism: Homo sapiens

Regulation collected from pathway and interaction resources:
Binding partners, no direction known: HSPA8 [BioGRID, HPRD, SPIKE; PMID 7559589, 16189514]; MDH2 [HPRD, SPIKE; PMID 2899080, 16189514]; THOC7 [HPRD, SPIKE; PMID 16169070, 17145710]; ZDHHC6 [HPRD, SPIKE; PMID 16169070]

Intercellular roles and location: intracellular, plasma membrane

Target: GOT2
Identifier: P00505
Protein name: Aspartate aminotransferase, mitochondrial